Core metabolism for growth on methanol with MIDs for key metabolites
Core Metabolism Shifts during Growth on Methanol versus Methane in the Methanotroph Methylomicrobium buryatense 5GB1. Yanfen Fu, et al. mBio. 2019 Mar-Apr;10(2):e00406-19. PMC6456754, F1

Core metabolism for growth on methanol with MIDs for key metabolites. (a) Methanol is oxidized to formaldehyde, which either enters into the RuMP cycle or is further oxidized to CO2. Sugar phosphates with a six-carbon (C6) backbone are then converted into sugar phosphates with a three-carbon backbone via either the EMP pathway or the ED pathway. Glycogen is synthesized from C6 sugar phosphates. Downstream of the PEP and pyruvate node, multiple routes exist for the interconversion of C3-C4 compounds. Both pyruvate dehydrogenase and malyl-CoA lyase could contribute to de novo AcCoA synthesis. AcCoA enters the TCA cycle to provide precursors for biomass synthesis. (b) MIDs of malate and threonine indicate negligible flux through fumarase to malate (see in the supplemental material).
